Pathway figure: Working model for the bis‐(3′,5′)‐cyclic dimeric guanosine monophosphate (c‐di‐GMP) signalling pathway in Dickeya dadantii
Paper: The diguanylate cyclase GcpA inhibits the production of pectate lyases via the H‐NS protein and RsmB regulatory RNA in Dickeya dadantii . Xiaochen Yuan, et al. Mol Plant Pathol. 2018 Feb 1 ;19(8):1873-1886. PMC6070445, F7

Caption: Working model for the bis‐(3′,5′)‐cyclic dimeric guanosine monophosphate (c‐di‐GMP) signalling pathway in Dickeya dadantii. (A) The regulation of c‐di‐GMP signalling on pectate lyase (Pel) production in D. dadantii is complex, involves several Gcp and Ecp proteins, and takes place at both transcriptional and post‐transcriptional levels. The Rsm system is a central component in c‐di‐GMP‐related Pel regulation. GcpA and EGcpB modulate the same c‐di‐GMP pool to control pelD gene expression through the H‐NS–rsmB–RsmA pathway. EcpC modulates a different c‐di‐GMP pool that directly targets RsmB, bypassing H‐NS. GcpA positively regulates RsmA at the post‐transcriptional level. PCWDE, plant cell wall degrading enzyme. (B) The regulation of GcpA on type III secretion system (T3SS) gene expression is dependent on its impact on RsmB, which controls the expression of hrpL at the post‐transcriptional level. This regulation is different from that of EGcpB and EcpC, which regulate hrpL at the transcriptional level via the RpoN–hrpL pathway. (C) GcpA and EGcpB regulate swimming motility through H‐NS, whereas EcpC is different. ⊥, negative control; →, positive control. The broken lines indicate the regulatory mechanisms identified in this study.
